A human disease entry

Pathogens:
Fasciola hepatica
Fasciola gigantica

Drugs:
Triclabendazole

The disease described above: Liver fluke disease
KEGG disease H01048
Also called: Fascioliasis
Category: Parasitic infectious disease

Fascioliasis is a foodborne zoonotic disease caused by the liver flukes Fasciola hepatica and Fasciola gigantica. Whereas in Europe, the Americas and Oceania only F. hepatica is concerned, the distributions of both species overlap in many areas of Africa and Asia. An infection is accomplished through oral ingestion of the infective stage of the parasite either through consumption of uncooked or unwashed aquatic plants, or through drinking contaminated water. The presence of F. hepatica flukes in humans was first documented in 1760.

Parent group:
Foodborne trematodiasis

Classification:
Human diseases in ICD-11 classification > 01 Certain infectious or parasitic diseases > Parasitic diseases > Helminthiases > Diseases due to trematodes > 1F82  Fascioliasis
Genome-based classification of infectious diseases > Parasitic infections (animals) > Infections caused by flat worms

Comment:
Intermediate host: freshwater snail species of the family Lymnaeidae

Cross-references:
ICD-11: 1F82
MeSH: D005211

References:
Marcos LA et al. Update on hepatobiliary flukes: fascioliasis, opisthorchiasis and clonorchiasis. Curr Opin Infect Dis 21:523-30 (2008) doi:10.1097/QCO.0b013e32830f9818
Keiser J et al. Triclabendazole for the treatment of fascioliasis and paragonimiasis. Expert Opin Investig Drugs 14:1513-26 (2005) doi:10.1517/13543784.14.12.1513
Mas-Coma S et al. Fascioliasis and other plant-borne trematode zoonoses. Int J Parasitol 35:1255-78 (2005) doi:10.1016/j.ijpara.2005.07.010
Keiser J and Utzinger J. Food-borne trematodiases. Clin Microbiol Rev 22:466-83 (2009) doi:10.1128/CMR.00012-09
